hydroperoxy icosatetraenoate isomerase
Rhea reaction RHEA:37939

Enzyme classification: EC 5.4.4.7, hydroperoxy icosatetraenoate isomerase
Equation: (12R)-hydroperoxy-(5Z,8Z,10E,14Z)-eicosatetraenoate = (8R)-hydroxy-(11R,12R)-epoxy-(5Z,9E,14Z)-eicosatrienoate
Left side:
- (12R)-hydroperoxy-(5Z,8Z,10E,14Z)-eicosatetraenoate [12(R)-HPETE(1−)]: CHEBI:75230; formula C20H31O4, charge -1; SMILES CCCCC/C=C\C[C@H](/C=C/C=C\C/C=C\CCCC(=O)[O-])OO
Right side:
- (8R)-hydroxy-(11R,12R)-epoxy-(5Z,9E,14Z)-eicosatrienoate [(8R)-hydroxy-(11R,12R)-epoxyicosa-(5Z,9E,14Z)-trienoate]: CHEBI:75232; formula C20H31O4, charge -1; SMILES CCCCC/C=C\C[C@H]1O[C@@H]1/C=C/[C@H](O)C/C=C\CCCC(=O)[O-]
Reaction SMILES (left to right): CCCCC/C=C\C[C@H](/C=C/C=C\C/C=C\CCCC(=O)[O-])OO>>CCCCC/C=C\C[C@H]1O[C@@H]1/C=C/[C@H](O)C/C=C\CCCC(=O)[O-]
Status: approved, chemically balanced.
Gene Ontology function: GO:0106255 hydroperoxy icosatetraenoate isomerase activity
Cross-references: MetaCyc RXN-14952
Specific form of: a hydroperoxyeicosatetraenoate = a hydroxy-epoxy-eicosatetraenoate (RHEA:55560)

Enzymes curated in Swiss-Prot (3 proteins, 3 organisms):
- Homo sapiens (Human): ALOXE3, Hydroperoxide isomerase ALOXE3 (Q9BYJ1; physiological direction left-to-right; experimental; PMID:12881489)
- Mus musculus (Mouse): Aloxe3, Hydroperoxide isomerase ALOXE3 (Q9WV07; physiological direction left-to-right; by similarity)
- Rattus norvegicus (Rat): Aloxe3, Hydroperoxide isomerase ALOXE3 (D3ZKX9; physiological direction left-to-right; by similarity)

Literature: PMID:12881489
